A KEGG ortholog group

Diseases
* Early infantile epileptic encephalopathy (H00606)
* Autosomal dominant intellectual developmental disorder (H00773)
* Adams-Oliver syndrome (H01413)
* Hyper-IgE syndrome (H01968)

Functional classification
* KEGG Orthology (KO) > Brite Hierarchies > Protein families: genetic information processing > Membrane trafficking
* Membrane trafficking > Others > Rho GTPase associated proteins > Rho guanine nucleotide exchange factors (GEFs)

Name of this ortholog: dedicator of cytokinesis protein 6/7/8
KEGG ortholog K21852
Symbol: DOCK6_7_8

Genes in model organisms
* Homo sapiens (human): DOCK6, DOCK8, DOCK7
* Mus musculus (house mouse): Dock6, Dock7, Dock8
* Drosophila melanogaster (fruit fly): Zir
* Caenorhabditis elegans (nematode): F46H5.4
* Arabidopsis thaliana (thale cress): SPK1
* Rattus norvegicus (rat): Dock7, Dock6, Dock8
* Danio rerio (zebrafish): dock8, dock6, dock7
* Oryza sativa japonica (Japanese rice): 4332718

Cross-references
* GO: 0005085

References
* Miyamoto Y et al. Dock6, a Dock-C subfamily guanine nucleotide exchanger, has the dual specificity for Rac1 and Cdc42 and regulates neurite outgrowth. Exp Cell Res 313:791-804 (2007) doi:10.1016/j.yexcr.2006.11.017
* Watabe-Uchida M et al. The Rac activator DOCK7 regulates neuronal polarity through local phosphorylation of stathmin/Op18. Neuron 51:727-39 (2006) doi:10.1016/j.neuron.2006.07.020
* Ruusala A and Aspenstrom P. Isolation and characterisation of DOCK8, a member of the DOCK180-related regulators of cell morphology. FEBS Lett 572:159-66 (2004) doi:10.1016/j.febslet.2004.06.095
